Pathway: tRNA modification
Organism: Methylibium petroleiphilum (strain ATCC BAA-1232 / LMG 22953 / PM1)

Class: tRNA modification

Member: tRNA-cytidine(32) 2-sulfurtransferase, gene ttcA (Mpe_A0554), UniProt A2SD77, EC 2.8.1.-
  cytidine(32) in tRNA + S-sulfanyl-L-cysteinyl-[cysteine desulfurase] + AH2 + ATP => 2-thiocytidine(32) in tRNA + L-cysteinyl-[cysteine desulfurase] + A + AMP + diphosphate + H(+) [RHEA:57048]
  Cofactors: Mg(2+), [4Fe-4S] cluster
  Location: Cytoplasm
  Evidence for the pathway: by sequence model
